MNXR147613: NTP:pyruvate O2-phosphotransferase

Reaction: pyruvate + NTP = NDP + phosphoenolpyruvate
Not balanced or not checked.
EC numbers: 2.7.1.40 (pyruvate kinase)

The same reaction in each source database:
- ModelSEED rxn01667 (NTP:pyruvate O2-phosphotransferase; R02320): Pyruvate + NTP = Phosphoenolpyruvate + H+ + NDP
